Enzyme: farnesol dehydrogenase (NAD+)
EC 1.1.1.354
Class: Oxidoreductases > Acting on the CH-OH group of donors > With NAD+ or NADP+ as acceptor
Systematic name: (2E,6E)-farnesol:NAD+ 1-oxidoreductase
Also called: NAD+-farnesol dehydrogenase

Reaction
(2E,6E)-farnesol + NAD+ = (2E,6E)-farnesal + NADH + H+

Reactions in KEGG
(2E,6E)-Farnesol + NAD+ <=> 2-trans,6-trans-Farnesal + NADH + H+ (R10412)

Substrates
(2E,6E)-farnesol; NAD+

Products
(2E,6E)-farnesal; NADH; H+

Pathways
Terpenoid backbone biosynthesis (map00900)
Sesquiterpenoid and triterpenoid biosynthesis (map00909)
Biosynthesis of secondary metabolites (map01110)

Comment
The enzyme from the prune mite Carpoglyphus lactis also acts on geraniol with greater activity [cf. EC 1.1.1.347, geraniol dehydrogenase (NAD+)]. Unlike EC 1.1.1.216, farnesol dehydrogenase (NADP+), this enzyme cannot use NADP+ as cofactor.

Orthologs
NAD+-dependent farnesol dehydrogenase (FLDH, K15891): Arabidopsis FLDH

History
EC 1.1.1.354 created 2013

References
Noge K et al. Geraniol dehydrogenase, the key enzyme in biosynthesis of the alarm pheromone, from the astigmatid mite Carpoglyphus lactis (Acari: Carpoglyphidae). FEBS J 275:2807-17 (2008) PMID:18422649
